Organism: Bos taurus
Source: CORUM
Cell line: BREC cells
Purification: anti bait coimmunoprecipitation
Reference: PMID 12824281

Subunits (2):
- KDR (kinase insert domain receptor): Tyrosine kinase receptor
- STAT3 (signal transducer and activator of transcription 3): Signal transducer and activator of transcription 3

Complex: VEGFR2-STAT3 complex, VEGF induced
VEGF promotes STAT3-VEGFR2 complex formation in BREC cells, but not in BAEC cells.
Functions: positive regulation of transcription, DNA-templated; transmembrane receptor protein tyrosine kinase signaling pathway; angiogenesis
